MNXR164375: reaction in the MetaNetX namespace

Reaction: 1,6-didemethyltoxoflavin + S-adenosyl-L-methionine = S-adenosyl-L-homocysteine + H(+) + 6-demethyltoxoflavin
Mass and charge balanced.
Compounds:
- 1,6-didemethyltoxoflavin (MNXM1100412; chebi:141050), C5H3N5O2, charge 0, SMILES O=C1NC(=O)C2=NC=NN=C2N1
- S-adenosyl-L-methionine (MNXM1363767; chebi:59789), C15H23N6O5S, charge 1, SMILES C[S+](CC[C@H]([NH3+])C(=O)[O-])C[C@H]1O[C@@H](N2C=NC3=C2N=CN=C3N)[C@H](O)[C@@H]1O
- S-adenosyl-L-homocysteine (MNXM1102167; chebi:57856), C14H20N6O5S, charge 0, SMILES NC1=NC=NC2=C1N=CN2[C@@H]1O[C@H](CSCC[C@H]([NH3+])C(=O)[O-])[C@@H](O)[C@H]1O
- H(+) (MNXM1; mnx:PROTON), H, charge 1, SMILES [H+]
- 6-demethyltoxoflavin (MNXM818926; metacycM:CPD-21067), C6H5N5O2, charge 0, SMILES CN1N=CN=C2C(=O)NC(=O)N=C21
EC numbers: 2.1.1.M46

The same reaction in each source database:
- MetaCyc RXN-19533: S-adenosyl-L-methionine + 1,6-didemethyltoxoflavin => 6-demethyltoxoflavin + S-adenosyl-L-homocysteine + H+
- ModelSEED rxn47266: S-Adenosyl-L-methionine + 1,6-didemethyltoxoflavin = S-Adenosyl-homocysteine + 2 H+ + 6-demethyltoxoflavin
